MLLT1 (Homo sapiens): relations recorded in PhosphoSitePlus

MLLT1 has its phosphorylation controlled by ATM [PMID 25921070].